OAZ3: pathway-derived functional interactions
Reactome functional interaction network. Organism: Homo sapiens.

- OAZ3 is acted on by [catalysis] ADRM1, PSMA1, PSMA2, PSMA3, PSMA4, PSMA5, PSMA6, PSMA7, PSMB1, PSMB2, PSMB3, PSMB4, PSMB5, PSMB6, PSMB7, PSMC1, PSMC2, PSMC3, PSMC4, PSMC5, PSMC6, PSMD1, PSMD11, PSMD12, PSMD13, PSMD14, PSMD2, PSMD3, PSMD6, PSMD7, PSMD8, SEM1.
- OAZ3 is functionally linked, without direction, to [same complex, shared input] AZIN1, ODC1.